MNXR196622: reaction in the MetaNetX namespace

Reaction: (22R,23R)-22,23-dihydroxycampest-4-en-3-one + a reduced two electron carrier = (22R,23R)-22,23-dihydroxycampesterol + Acceptor
Not balanced or not checked.
Compounds:
- (22R,23R)-22,23-dihydroxycampest-4-en-3-one (MNXM1371908; chebi:80402), C28H46O3, charge 0, SMILES CC(C)[C@H](C)[C@@H](O)[C@H](O)[C@@H](C)[C@H]1CC[C@H]2[C@@H]3CCC4=CC(=O)CC[C@]4(C)[C@H]3CC[C@]12C
- a reduced two electron carrier (MNXM36; metacycM:Donor-H2), H4*, charge 0, SMILES [H][*]([H])([H])[H]
- (22R,23R)-22,23-dihydroxycampesterol (MNXM1371988; chebi:80401), C28H48O3, charge 0, SMILES CC(C)[C@H](C)[C@@H](O)[C@H](O)[C@@H](C)[C@H]1CC[C@H]2[C@@H]3CC=C4C[C@@H](O)CC[C@]4(C)[C@H]3CC[C@]12C
- Acceptor (MNXM8975; keggC:C00028)
EC numbers: 1.1.99.M3

The same reaction in each source database:
- ModelSEED rxn42271: (22R,23R)-22,23-Dihydroxycampesterol + Acceptor = (22R,23R)-22,23-Dihydroxy-campest-4-en-3-one + Donor-H2
